One subsystem of OptFlux repository model iCM925, a genome-scale metabolic model of an organism that the file does not name: 1 reaction and 1 gene.

1. Spermidine synthase, EC 2.5.1.16
   ametam + ptrc → 5mta + h + spmd  (cytoplasm)
   Genes: Cbei_4410

Subsystem: Arginine and proline metabolism /// Cysteine and methionine metabolism /// Glutathione metabolism /// Cysteine and methionine metabolism